MNXR150697: pyrimidine monooxygenase

Reaction: NADH (MNXM10) + FMNH2 (MNXM1107623) + uracil (MNXM1368456) + O2 (MNXM735438) = FMN (MNXM1364148) + H(+) (MNXM1) + (Z)-3-ureidoacrylate (MNXM4213) + NAD(+) (MNXM8) + H2O (WATER)
Mass and charge balanced.
Compounds:
- NADH (MNXM10; chebi:57945), C21H27N7O14P2, charge -2, SMILES NC(=O)C1=CN([C@@H]2O[C@H](COP(=O)([O-])OP(=O)([O-])OC[C@H]3O[C@@H](N4C=NC5=C4N=CN=C5N)[C@H](O)[C@@H]3O)[C@@H](O)[C@H]2O)C=CC1
- FMNH2 (MNXM1107623; chebi:57618), C17H21N4O9P, charge -2, SMILES CC1=C(C)C=C2C(=C1)NC1=C(NC(=O)NC1=O)N2C[C@H](O)[C@H](O)[C@H](O)COP(=O)([O-])[O-]
- uracil (MNXM1368456; chebi:17568), C4H4N2O2, charge 0, SMILES O=C1C=CNC(=O)N1
- O2 (MNXM735438; chebi:15379), O2, charge 0, SMILES O=O
- FMN (MNXM1364148; chebi:58210), C17H18N4O9P, charge -3, SMILES CC1=C(C)C=C2C(=C1)N=C1C(=O)[N-]C(=O)N=C1N2C[C@H](O)[C@H](O)[C@H](O)COP(=O)([O-])[O-]
- H(+) (MNXM1; mnx:PROTON), H, charge 1, SMILES [H+]
- (Z)-3-ureidoacrylate (MNXM4213; chebi:59891), C4H5N2O3, charge -1, SMILES NC(=O)N/C=C\C(=O)[O-]
- NAD(+) (MNXM8; chebi:57540), C21H26N7O14P2, charge -1, SMILES NC(=O)C1=CC=C[N+]([C@@H]2O[C@H](COP(=O)([O-])OP(=O)([O-])OC[C@H]3O[C@@H](N4C=NC5=C4N=CN=C5N)[C@H](O)[C@@H]3O)[C@@H](O)[C@H]2O)=C1
- H2O (WATER; mnx:WATER), H2O, charge 0, SMILES [H]O[H]
EC numbers: 1.14.99.46 (pyrimidine monooxygenase)

The same reaction in each source database:
- MetaCyc RXN0-6444: uracil + dioxygen + FMNH2 + NADH => (Z)-3-ureidoacrylate + FMN + H2O + NAD+ + H+
- Rhea 31587: uracil + FMNH2 + NADH + O2 = (Z)-3-ureidoacrylate + FMN + NAD(+) + H2O + H(+)
